Left side:
- 5-chloro-3-methylcatechol: CHEBI:28288; formula C7H7ClO2, charge 0; SMILES Cc1cc(Cl)cc(O)c1O
- O2 [dioxygen]: CHEBI:15379; formula O2, charge 0; SMILES O=O
Right side:
- (2Z,4E)-4-chloro-2-methylmuconate [4-chloro-2-methyl-cis,cis-muconate]: CHEBI:231610; formula C7H5ClO4, charge -2; SMILES C/C(=C/C(Cl)=C\C(=O)[O-])C(=O)[O-]
- 2 x H(+) [hydron]: CHEBI:15378; formula H, charge 1; SMILES [H+]
Reaction SMILES (left to right): CC1=C(O)C(O)=CC(Cl)=C1.O=O>>C/C(=C/C(Cl)=C\C(=O)[O-])C(=O)[O-].[H+].[H+]
Status: approved, chemically balanced.

These participants make up RHEA:80627: 5-chloro-3-methylcatechol + O2 = (2Z,4E)-4-chloro-2-methylmuconate + 2 H(+)
Cross-references: MetaCyc RXN-9902
Comment: Published in: Pieper, D.H., Reineke, W., Engesser, KH. et al. Metabolism of 2,4-dichlorophenoxyacetic acid, 4-chloro-2-methylphenoxyacetic acid and 2-methylphenoxyacetic acid by Alcaligenes eutrophus JMP 134. Arch. Microbiol. 150, 95–102 (1988). DOI:10.1007/BF00409724
